Candidate Homo sapiens genes, from OCR of the figure and alias matching: DCC, SMAD2, APC, SMAD4, GSK3B, CTNNB1, ACF, BAD, CASP9, JUN, FOS, RALGDS, CASP3, SMAD3, TGFBR1, BAX

Caption: Circular pathway members were significantly up-regulated and rectangular members were found to be down-regulated in the intestinal mucosa of ApcMin/+ mice treated with MA. Horizontal lines indicate a fold change (FC) of between 1.5 and 2 and vertical lines a FC of more than 2.
Paper: Maslinic Acid-Enriched Diet Decreases Intestinal Tumorigenesis in ApcMin/+ Mice through Transcriptomic and Metabolomic Reprogramming. Susana Sánchez-Tena, et al. PLoS One. 2013;8(3):e59392. PMC3601079, Figure 3
Pathway figure: Maslinic Acid-Enriched Diet Decreases Intestinal Tumorigenesis in ApcMin/+ Mice through Transcriptomic and Metabolomic Reprogramming
